MNXR145201: Homogenitisate phytyltransferase

Reaction: diphosphate (MNXM11) + 2-Methyl-6-phytylquinol (MNXM1369059) + CO2 (MNXM13) = homogentisate (MNXM345) + Phytyl diphosphate (MNXM741282)
Not balanced or not checked.
Compounds:
- diphosphate (MNXM11; chebi:33019), HO7P2, charge -3, SMILES [H]OP(=O)([O-])OP(=O)([O-])[O-]
- 2-Methyl-6-phytylquinol (MNXM1369059; biggM:2m6phol)
- CO2 (MNXM13; chebi:16526), CO2, charge 0, SMILES O=C=O
- homogentisate (MNXM345; chebi:16169), C8H7O4, charge -1, SMILES O=C([O-])CC1=CC(O)=CC=C1O
- Phytyl diphosphate (MNXM741282; biggM:phdp)
EC numbers: 2.5.1.115 (homogentisate phytyltransferase)

The same reaction in each source database:
- BiGG HGPHT (Homogenitisate phytyltransferase): CO2 CO2 + Diphosphate + 2-Methyl-6-phytylquinol = H+ + Homogentisate C8H7O4 + Phytyl diphosphate
- BiGG HPT (Homogentisate phytyltransferase): CO2 CO2 + 2-Methyl-6-phytylquinol + Diphosphate = Homogentisate C8H7O4 + Phytyl diphosphate
- BiGG HPT_h (Homogentisate phytyltransferase): CO2 CO2 + 2-Methyl-6-phytylquinol + Diphosphate = H+ + Homogentisate C8H7O4 + Phytyl diphosphate
